Human Papillomaviruses as Infectious Agents in Gynecological Cancers. Oncogenic Properties of Viral Proteins
Human Papillomaviruses as Infectious Agents in Gynecological Cancers. Oncogenic Properties of Viral Proteins. Daria A. Haręża, et al. Int J Mol Sci. 2022 Feb;23(3):1818. PMC8836588, F8

The role of the PI3K/Akt/mTOR signaling pathway induced by HPV infection. E6 activates PI3K through the receptor protein tyrosine kinase or direct interaction with PI3K. Throughout phosphorylation, PI3K activates Akt. Activated Akt influences cell growth through the mammalian targets of rapamycin (mTOR) and angiogenesis. Due to the upregulation of the ribosomal protein S6 kinase (S6K) and the blocking of the eukaryotic initiation factor 4E-binding protein (4E-BP), mTOR may increase cell proliferation. E6 also blocks tuberous sclerosis complex 1/2 (TSC1/2) to increase the mammalian target of rapamycin complex 1 (mTORC1) activity to increase cell growth and block the proapoptotic Bad and Bax proteins.
